Regulator: AP-4 Adaptor complex
Type: complex
Organism: Homo sapiens
Identifier: SIGNOR-C590
Members: AP4B1, AP4M1, AP4S1, AP4E1

Targets:
AP-4 Adaptor complex (complex) up-regulates Vesicle_transport (phenotype) (indirect). PMID 23167973